Candidate Homo sapiens genes, from OCR of the figure and alias matching: CCL3, PRKAA1, PRKAA2, PRKAB1, PRKAB2, PRKAG1, PRKAG2, PRKAG3, SLC2A4, PPARGC1A, GABPA, NFE2L2, NQO1, HMOX1

Caption: The scheme of zinc regulating neuronal glucose metabolism after SCI. After SCI, neuronal glucose transport, mitochondrial biogenesis, and mitochondrial membrane potential of the neurons were decreased, with ROS accumulating and oxidative stress increasing (black arrow). Through the AMPK pathway, zinc strengthened neuronal glucose transport, promoted mitochondrial biogenesis, increased mitochondrial membrane potential, and reduced oxidative stress after SCI (blue arrow). Compound C suppressed the effect of zinc (red arrow).
Paper: Zinc Regulates Glucose Metabolism of the Spinal Cord and Neurons and Promotes Functional Recovery after Spinal Cord Injury through the AMPK Signaling Pathway. Hengshuo Hu, et al. Oxid Med Cell Longev. 2021;2021:4331625. PMC8349299, F8
Pathway figure: Zinc Regulates Glucose Metabolism of the Spinal Cord and Neurons and Promotes Functional Recovery after Spinal Cord Injury through the AMPK Signaling Pathway
